Metabolic pathway of linoleic and arachidonic acid
Oxidized Lipids in Persistent Pain States. Tabea Osthues, et al. Front Pharmacol. 2019;10:1147. PMC6803483, Figure 1

Metabolic pathway of linoleic and arachidonic acid. In the cell, linoleic acid (LA) is rapidly metabolized via different enzymes into various bioactive metabolites. Lipoxygenases (LOX) can generate 13- and 9-HODE at the perinuclear membrane of the nucleus, whereas the cytochrome-P450- enzymes (CYP) metabolize LA into EpOMEs. These are further metabolized to DiHOMEs via soluble epoxide hydrolase (sEH). In the endoplasmatic reticulum (ER), AA is the precursor of the cyclooxygenase (COX) products prostaglandins (e.g. PGE2). AA can also be metabolized to the epoxyeicosatrienoic acids (EETs), which are further metabolized by sEH to DHETs in the cytosol. At the plasma membrane, phospholipase A liberates either AA out of the phospholipids or generates lysophophatidylcholine (LPC). LPC is then metabolized through the extracellular phospholipase D (PLD) autotaxin to lysophosphatidic acid (LPA). Abbreviations: LTA, leukotriene A; LTB, leukotriene B; LTC, leukotriene C; LOX, lipoxygenase; 5-HPETE, arachidonic acid 5-hydroperoxide; 5-HETE, 5-Hydroxyeicosatetraenoic acid; 13-/9-HODE, 13-/9-Hydroxyoctadecadienoic acid; EET, epoxyeicosatrienoic acid; PG, prostaglandin; COX, cyclooxygenase; CYP, cytochrome enzymes; DHET, Dihydroxy eicosatrienoic acid; EpOME, Epoxy octadecenoic acid; DiHOME, Dihydroxy-octadecenoic acid; LPC, lysophosphatidylcholine, LPA, lysophosphatidic acid; PLD, phospholipase D; sEH, soluble epoxide hydrolase; ER, endoplasmatic reticulum. Source structural formula: http://lipidmaps.org/.

Automatic matches of the figure's words to Homo sapiens gene names (unchecked): LPA, LTA, LTB
